Class: protein

Ligands:
- (+)-SJ733 (pEC50 7.4; plasmodium falciparum k1; SYBR Green I assay; PMID 25453091)
- (+)-SJ733 (pEC50 7.2; plasmodium falciparum v1/s; SYBR Green I assay; PMID 25453091)
- (+)-SJ733 (pEC50 7.7; plasmodium falciparum dd2; SYBR Green I assay; PMID 25453091)
- (+)-SJ733 (pEC50 7.5; plasmodium falciparum 3d7; SYBR Green I assay; PMID 25453091)
- GSK030 (pIC50 7.3; plasmodium falciparum; [3H]-hypoxanthine incorporation)
- MMV1803022 (pIC50 6.3; plasmodium falciparum 3d7; SYBR Green I assay; PMID 34748707)
- MMV897698 (pIC50 6.4; plasmodium falciparum 3d7; SYBR Green I assay; PMID 32678591)
- PA21A092 (pEC50 7.4; plasmodium falciparum nf54; inhibition of gamete formation from mature Stage V male gametocytes; PMID 25422853)
- PA21A092 (pEC50 7.9; plasmodium falciparum tm90c2b; [3H]-hypoxanthine incorporation; PMID 25422853)
- PA21A092 (pEC50 7.8; plasmodium falciparum tm90c2a; [3H]-hypoxanthine incorporation; PMID 25422853)
- PA21A092 (pEC50 7.7; plasmodium falciparum fcr3; [3H]-hypoxanthine incorporation; PMID 25422853)
- PA21A092 (pEC50 7.5; plasmodium falciparum hb3; [3H]-hypoxanthine incorporation; PMID 25422853)
- PA21A092 (pEC50 7.4; plasmodium falciparum v1/s; [3H]-hypoxanthine incorporation; PMID 25422853)
- PA21A092 (pEC50 7.7; plasmodium falciparum 3d7; [3H]-hypoxanthine incorporation; PMID 25422853)
- PA21A092 (pEC50 7.1; plasmodium falciparum nf54; inhibition of gamete formation from mature Stage V female gametocytes; PMID 25422853)
- PA21A092 (pEC50 7.7; plasmodium falciparum dd2; [3H]-hypoxanthine incorporation; PMID 25422853)
- cipargamin (pIC50 9.3; plasmodium falciparum tm90c2a; [3H]-hypoxanthine incorporation assay; PMID 20813948)
- cipargamin (plasmodium falciparum nf54; Oocyst count: significantly reduced count observed with the addition of cipargamin when compared to control feeds; PMID 22508309)
- cipargamin (pIC50 9.1; plasmodium falciparum 3d7; [3H]-hypoxanthine incorporation assay; PMID 20813948)
- cipargamin (pIC50 8.9; plasmodium falciparum 7g8; [3H]-hypoxanthine incorporation assay; PMID 20813948)
- cipargamin (pIC50 9.3; plasmodium falciparum nf54; [3H]-hypoxanthine incorporation assay; PMID 20813948)
- cipargamin (pIC50 8.9; plasmodium falciparum v1/s; [3H]-hypoxanthine incorporation assay; PMID 20813948)
- cipargamin (pIC50 9.2; plasmodium falciparum k1; [3H]-hypoxanthine incorporation assay; PMID 20813948)
- cipargamin (pIC50 9.0; plasmodium falciparum d6; [3H]-hypoxanthine incorporation assay; PMID 20813948)
- cipargamin (plasmodium falciparum nf54; Giemsa-stained blood film counts: dose-dependent, significant inhibition of stage II gametocyte development; PMID 22508309)
- cipargamin (pIC50 9.1; plasmodium falciparum tm91c235; [3H]-hypoxanthine incorporation assay; PMID 20813948)
- cipargamin (plasmodium falciparum nf54; Giemsa-stained blood film counts: dose-dependent, inhibition of stage V gametocyte development; PMID 22508309)
- cipargamin (pIC50 9.1; plasmodium falciparum w2; [3H]-hypoxanthine incorporation assay; PMID 20813948)
- compound 1a [WO2021204952A1] (plasmodium falciparum nf54; Relative oocyst intensities, determined using transgenic reporter strain P. falciparum NF54-HGL, show that compound 1a has transmission-blocking potential)
- compound 1a [WO2021204952A1] (pEC50 7.7; plasmodium falciparum 3d7; SYBR Green assay)

Target: Plasmodium falciparum non-SERCA-type Ca2+ -transporting P-ATPase
Family: Transporters (Plasmodium spp.)